Variant: MAX mutation
KEGG variant 4149v1, Homo sapiens
Type: Loss of function
Gene: MAX  protein max isoform a

Variations:
- mutations; OmimVar: 154950

Networks:
- Epigenetic regulation by Polycomb complexes (nt06523)
- MAPK signaling (nt06526)

Diseases:
- Malignant paraganglioma (H01510)

References:
- Comino-Mendez I et al. Exome sequencing identifies MAX mutations as a cause of hereditary pheochromocytoma. Nat Genet 43:663-7 (2011) doi:10.1038/ng.861
